Dihydralazine
Homo sapiens, Comparative Toxicogenomics Database, MeSH D004078

Dihydralazine results in increased activity of protein:
- REN (PMID 3383316)

Effects on cell and tissue processes:
- Dihydralazine results in decreased regulation of blood pressure, in Blood Vessels (PMID 9829161)
